KCNJ10: pathway-derived functional interactions
Reactome functional interaction network. Organism: Homo sapiens.

- KCNJ10 is acted on by [catalysis, same complex, shared input] GABBR1, GABBR2.
- KCNJ10 is functionally linked, without direction, to [same complex, shared input] GNB1, GNG2.
- KCNJ10 is functionally linked, without direction, to [same complex] KCNJ16, KCNJ2.